Sphingolipid Metabolism in Homo sapiens
Subsystem of RECON1, a genome-scale metabolic model of Homo sapiens. It holds 79 reactions and 39 genes.

1. Lactosylceramide 4-alpha-galactosyltransferase
   Galactosyl glucosyl ceramide + UDPgalactose → H+ + Trihexosyl ceramide (homo sapiens) + UDP  (cytosol)
   Genes: A4GALT

2. UDP-GlcNAc:betaGal beta-1,3-N-acetylglucosaminyltransferase 3, Golgi apparatus
   Galactocerebroside (homo sapiens) + UDPgalactose → Digalactosylceramide + H+ + UDP  (golgi apparatus)
   Genes: B3GNT3

3. Galactosylceramide sulfotransferase, EC 2.8.2.11
   Digalactosylceramide + 3'-Phosphoadenylyl sulfate → Digalactosylceramidesulfate + H+ + Adenosine 3',5'-bisphosphate  (golgi apparatus)
   Genes: GAL3ST1

4. UDP-GlcNAc:betaGal beta-1,3-N-acetylglucosaminyltransferase 3, Golgi apparatus
   Glucocerebroside (homo sapiens) + UDPgalactose → Galactosyl glucosyl ceramide + H+ + UDP  (golgi apparatus)
   Genes: B3GNT3

5. Lactosylceramide 4-alpha-galactosyltransferase
   Galactosyl glucosyl ceramide + UDPgalactose → H+ + Trihexosyl ceramide (homo sapiens) + UDP  (golgi apparatus)
   Genes: A4GALT

6. Beta-1,3-galactosyltransferase 3
   Trihexosyl ceramide (homo sapiens) + UDP-N-acetyl-D-galactosamine → Globoside (homo sapiens) + H+ + UDP  (golgi apparatus)
   Genes: B3GALNT1 or B3GALNT1 or B3GALNT1 or B3GALNT1

7. Beta-1,3-galactosyltransferase 5
   Globoside (homo sapiens) + UDPgalactose → Galactosylgloboside (homo sapiens) + H+ + UDP  (golgi apparatus)
   Genes: B3GALT5 or B3GALT5 or B3GALT5 or B3GALT5 or B3GALT5

8. UDP-GlcNAc:betaGal beta-1,3-N-acetylglucosaminyltransferase 3, Golgi apparatus
   Galactosylgloboside (homo sapiens) + UDP-N-acetyl-D-glucosamine → GlcNAc-Gal globoside (homo sapiens) + H+ + UDP  (golgi apparatus)
   Genes: B3GNT3

9. UDP-GlcNAc:betaGal beta-1,3-N-acetylglucosaminyltransferase 3, Golgi apparatus
   GlcNAc-Gal globoside (homo sapiens) + UDPgalactose → Gal-GlcNAc-Gal globoside (homo sapiens) + H+ + UDP  (golgi apparatus)
   Genes: B3GNT3

10. Galactoside 2-alpha-L-fucosyltransferase 1
   Galactosylgloboside (homo sapiens) + GDP-L-fucose → Fucosyl galactosylgloboside (homo sapiens) + GDP + H+  (golgi apparatus)
   Genes: FUT1

11. Beta-galactoside alpha-2,3-sialyltransferase, Golgi apparatus
   CMP-N-acetylneuraminate + Galactosylgloboside (homo sapiens) → Sialyl galactosylgloboside (homo sapiens) + CMP + H+  (golgi apparatus)
   Genes: ST3GAL2

12. Alpha-N-acetylgalactosaminide alpha-2,6-sialyltransferase 2
   Sialyl galactosylgloboside (homo sapiens) + CMP-N-acetylneuraminate → Sialyl (1,3) sialyl (2,6) galactosylgloboside (homo sapiens) + CMP + H+  (golgi apparatus)
   Genes: ST6GALNAC2

13. Alpha-N-acetylgalactosaminide alpha-2,6-sialyltransferase 2
   Sialyl galactosylgloboside (homo sapiens) + CMP-N-acetylneuraminate → Sialyl (2,3) sialyl (2,6) galactosylgloboside (homo sapiens) + CMP + H+  (golgi apparatus)
   Genes: ST6GALNAC2

14. Beta-galactoside alpha-2,3-sialyltransferase
   Sialyl galactosylgloboside (homo sapiens) + CMP-N-acetylneuraminate → Disialyl galactosylgloboside (homo sapiens) + CMP + H+  (golgi apparatus)
   Genes: ST8SIA1

15. UDP-GlcNAc:betaGal beta-1,3-N-acetylglucosaminyltransferase 3, Golgi apparatus
   N-Acetyl-D-galactosamine + Globoside (homo sapiens) → Beta GalNAc globoside (homo sapiens) + H2O  (golgi apparatus)
   Genes: B3GNT3

16. Globoside alpha-1,3-N-acetylgalactosaminyltransferase 1
   Globoside (homo sapiens) + UDP-N-acetyl-D-galactosamine → Alpha GalNAc globoside (homo sapiens) + H+ + UDP  (golgi apparatus)
   Genes: GBGT1

17. UDP-GlcNAc:betaGal beta-1,3-N-acetylglucosaminyltransferase 3, Golgi apparatus
   Trihexosyl ceramide (homo sapiens) + UDPgalactose → Gal-Gal-Gal-Glc-Cer (homo sapiens) + H+ + UDP  (golgi apparatus)
   Genes: B3GNT3

18. UDP-GlcNAc:betaGal beta-1,3-N-acetylglucosaminyltransferase 3, Golgi apparatus
   Gal-Gal-Gal-Glc-Cer (homo sapiens) + UDPgalactose → Gal-Gal-Gal-Gal-Glc-Cer (homo sapiens) + H+ + UDP  (golgi apparatus)
   Genes: B3GNT3

19. UDP-GlcNAc:betaGal beta-1,3-N-acetylglucosaminyltransferase 3, Golgi apparatus
   Gal-Gal-Gal-Gal-Glc-Cer (homo sapiens) + UDPgalactose → Gal-Gal-Gal-Gal-Gal-Glc-Cer (homo sapiens) + H+ + UDP  (golgi apparatus)
   Genes: B3GNT3

20. Beta-1,4 N-acetylgalactosaminyltransferase
   Galactosyl glucosyl ceramide + UDP-N-acetyl-D-galactosamine → GA2 (homo sapiens) + H+ + UDP  (golgi apparatus)
   Genes: B4GALNT1

21. Beta-1,3-galactosyltransferase 4
   GA2 (homo sapiens) + UDPgalactose → GA1 (homo sapiens) + H+ + UDP  (golgi apparatus)
   Genes: B3GALT4

22. CMP-N-acetylneuraminate-beta-galactosamide-alpha-2,3-sialyltransferase, Golgi apparatus
   CMP-N-acetylneuraminate + GA1 (homo sapiens) → CMP + GM1b (homo sapiens) + H+  (golgi apparatus)
   Genes: ST3GAL2

23. Alpha-N-acetylgalactosaminide alpha-2,6-sialyltransferase 3
   CMP-N-acetylneuraminate + GM1b (homo sapiens) → CMP + GD1a (homo sapiens) + H+  (golgi apparatus)
   Genes: ST6GALNAC6 or ST6GALNAC5 or ST6GALNAC3

24. Alpha-N-acetylgalactosaminide alpha-2,6-sialyltransferase 2
   CMP-N-acetylneuraminate + GD1a (homo sapiens) → CMP + GT1aalpha (homo sapiens) + H+  (golgi apparatus)
   Genes: ST6GALNAC2

25. Alpha-N-acetylgalactosaminide alpha-2,6-sialyltransferase 2
   CMP-N-acetylneuraminate + GT1aalpha (homo sapiens) → CMP + GQ1balpha (homo sapiens) + H+  (golgi apparatus)
   Genes: ST6GALNAC2

26. Beta-galactoside alpha-2,3-sialyltransferase
   CMP-N-acetylneuraminate + GM1b (homo sapiens) → CMP + GD1c (homo sapiens) + H+  (golgi apparatus)
   Genes: ST8SIA5

27. Alpha-N-acetylgalactosaminide alpha-2,6-sialyltransferase 2
   CMP-N-acetylneuraminate + GA2 (homo sapiens) → CMP + GM2alpha (homo sapiens) + H+  (golgi apparatus)
   Genes: ST6GALNAC2

28. UDP-GlcNAc:betaGal beta-1,3-N-acetylglucosaminyltransferase 3, Golgi apparatus
   GM2alpha (homo sapiens) + UDPgalactose → GM1alpha (homo sapiens) + H+ + UDP  (golgi apparatus)
   Genes: B3GNT3

29. Alpha-N-acetylgalactosaminide alpha-2,6-sialyltransferase 2
   CMP-N-acetylneuraminate + GM1alpha (homo sapiens) → CMP + GD1beta (homo sapiens) + H+  (golgi apparatus)
   Genes: ST6GALNAC2

30. Lactosylceramide alpha-2,3-sialyltransferase, Golgi apparatus
   CMP-N-acetylneuraminate + Galactosyl glucosyl ceramide → CMP + Ganglioside GM3 (homo sapiens) + H+  (golgi apparatus)
   Genes: ST3GAL5

31. Beta-1,4 N-acetylgalactosaminyltransferase
   Ganglioside GM3 (homo sapiens) + UDP-N-acetyl-D-galactosamine → Ganglioside GM2 (homo sapiens) + H+ + UDP  (golgi apparatus)
   Genes: B4GALNT1

32. Beta-1,3-galactosyltransferase 4
   Ganglioside GM2 (homo sapiens) + UDPgalactose → Ganglioside GM1 (homo sapiens) + H+ + UDP  (golgi apparatus)
   Genes: B3GALT4

33. CMP-N-acetylneuraminate-beta-galactosamide-alpha-2,3-sialyltransferase, Golgi apparatus
   CMP-N-acetylneuraminate + Ganglioside GM1 (homo sapiens) → CMP + GD1a (homo sapiens) + H+  (golgi apparatus)
   Genes: ST3GAL2

34. Sialytransferase 7 ((alpha-N-acetylneuraminyl 2,3-betagalactosyl-1,3)-N-acetyl galactosaminide alpha-2,6-sialytransferase) F
   CMP-N-acetylneuraminate + GD1a (homo sapiens) → CMP + GT1aalpha (homo sapiens) + H+  (golgi apparatus)
   Genes: ST6GALNAC6

35. Beta-galactoside alpha-2,3-sialyltransferase
   CMP-N-acetylneuraminate + GD1a (homo sapiens) → CMP + GT1a (homo sapiens) + H+  (golgi apparatus)
   Genes: ST8SIA5

36. Beta-galactoside alpha-2,3-sialyltransferase
   CMP-N-acetylneuraminate + Ganglioside GM3 (homo sapiens) → CMP + GD3 (homo sapiens) + H+  (golgi apparatus)
   Genes: ST8SIA1

37. Beta-1,4 N-acetylgalactosaminyltransferase
   GD3 (homo sapiens) + UDP-N-acetyl-D-galactosamine → GD2 (homo sapiens) + H+ + UDP  (golgi apparatus)
   Genes: B4GALNT1

38. Beta-1,3-galactosyltransferase 4
   GD2 (homo sapiens) + UDPgalactose → GD1b (homo sapiens) + H+ + UDP  (golgi apparatus)
   Genes: B3GALT4

39. CMP-N-acetylneuraminate-beta-galactosamide-alpha-2,3-sialyltransferase, Golgi apparatus
   CMP-N-acetylneuraminate + GD1b (homo sapiens) → CMP + GT1b (homo sapiens) + H+  (golgi apparatus)
   Genes: ST3GAL2

40. Sialytransferase 7 ((alpha-N-acetylneuraminyl 2,3-betagalactosyl-1,3)-N-acetyl galactosaminide alpha-2,6-sialytransferase) F
   CMP-N-acetylneuraminate + GT1b (homo sapiens) → CMP + GQ1balpha (homo sapiens) + H+  (golgi apparatus)
   Genes: ST6GALNAC6

41. Beta-galactoside alpha-2,3-sialyltransferase
   CMP-N-acetylneuraminate + GT1b (homo sapiens) → CMP + GQ1b (homo sapiens) + H+  (golgi apparatus)
   Genes: ST8SIA5

42. Ganglioside O-acetylation
   Acetyl-CoA + GD3 (homo sapiens) → CoA + 9-O-Acetylated GD3 (homo sapiens)  (golgi apparatus)
   Genes: SLC33A1

43. Beta-galactoside alpha-2,3-sialyltransferase
   CMP-N-acetylneuraminate + GD3 (homo sapiens) → CMP + GT3 (homo sapiens) + H+  (golgi apparatus)
   Genes: ST8SIA5

44. Ganglioside O-acetylation
   Acetyl-CoA + GT3 (homo sapiens) → CoA + 9-O-Acetylated GT3 (homo sapiens)  (golgi apparatus)
   Genes: SLC33A1

45. Beta-1,4 N-acetylgalactosaminyltransferase
   GT3 (homo sapiens) + UDP-N-acetyl-D-galactosamine → GT2 (homo sapiens) + H+ + UDP  (golgi apparatus)
   Genes: B4GALNT1

46. Beta-1,3-galactosyltransferase 4
   GT2 (homo sapiens) + UDPgalactose → GT1c (homo sapiens) + H+ + UDP  (golgi apparatus)
   Genes: B3GALT4

47. Alpha-N-acetylgalactosaminide alpha-2,6-sialyltransferase 2
   CMP-N-acetylneuraminate + GT1c (homo sapiens) → CMP + GQ1c (homo sapiens) + H+  (golgi apparatus)
   Genes: ST6GALNAC2

48. Alpha-N-acetylgalactosaminide alpha-2,6-sialyltransferase 2
   CMP-N-acetylneuraminate + GQ1c (homo sapiens) → CMP + GP1c (homo sapiens) + H+  (golgi apparatus)
   Genes: ST6GALNAC2

49. Beta-galactoside alpha-2,3-sialyltransferase
   CMP-N-acetylneuraminate + GQ1c (homo sapiens) → CMP + GP1c alpha (homo sapiens) + H+  (golgi apparatus)
   Genes: ST8SIA5

50. Arylsulfatase A
   H2O + Sulfatide galactocerebroside (homo sapiens) → Galactocerebroside (homo sapiens) + H+ + Sulfate  (lysosome)
   Genes: ARSA

51. Galactocerebrosidase
   Galactocerebroside (homo sapiens) + H2O → Ceramide (homo sapiens) + D-Galactose  (lysosome)
   Genes: GALC

52. N-acylsphingosine amidohydrolase
   Ceramide (homo sapiens) + H2O → Rtotal c + Sphingosine cytosol  (lysosome)
   Genes: ASAH1 or ASAH1

53. Glucosylceramidase
   Glucocerebroside (homo sapiens) + H2O → Ceramide (homo sapiens) + D-Glucose  (cytosol)
   Genes: GBA1 or GBA1 or GBA1 or GBA1 or GBA1

54. Ceramide kinase
   ATP + Ceramide (homo sapiens) → ADP + Ceramide 1-phosphate + H+  (cytosol)
   Genes: CERK or CERK

55. Sphingomyelin synthase (homo sapiens)
   Ceramide (homo sapiens) + Phosphatidylcholine (homo sapiens) → Diacylglycerol (homo sapiens) + Sphingomyelin (homo sapiens)  (cytosol)
   Genes: SGMS1

56. Sphingomyelin deacylase
   H2O + Sphingomyelin (homo sapiens) → Rtotal c + Sphingosylphosphorylcholine (homo sapiens)  (cytosol)

57. Sphingomyelinase
   H2O + Sphingosylphosphorylcholine (homo sapiens) → Choline phosphate + H+ + Sphingosine cytosol  (cytosol)

58. Sphingosine kinase, EC 2.7.1.91
   ATP + Sphingosine cytosol → ADP + H+ + Sphingosine 1-phosphate  (cytosol)
   Genes: SPHK2

59. Ganglioside O-acetylation
   Acetyl-CoA + GD3 (homo sapiens) → CoA + 9-O-Acetylated GD3 (homo sapiens)  (cytosol)
   Genes: SLC33A1

60. Ganglioside O-acetylation
   Acetyl-CoA + GT3 (homo sapiens) → CoA + 9-O-Acetylated GT3 (homo sapiens)  (cytosol)
   Genes: SLC33A1

61. Galactosidase, alpha
   Digalactosylceramide + H2O → D-Galactose + Galactocerebroside (homo sapiens)  (lysosome)
   Genes: GLA

62. Beta-galactosidase
   Galactosyl glucosyl ceramide + H2O → D-Galactose + Glucocerebroside (homo sapiens)  (lysosome)
   Genes: (GALNS and NEU1 and GLB1 and CTSA) or (CTSA and GLB1)

63. Glucosylceramidase
   Glucocerebroside (homo sapiens) + H2O → Ceramide (homo sapiens) + D-Glucose  (lysosome)
   Genes: GBA1 or GBA1 or GBA1 or GBA1 or GBA1

64. Galactosylceramide sulfotransferase
   Galactocerebroside (homo sapiens) + 3'-Phosphoadenylyl sulfate → H+ + Adenosine 3',5'-bisphosphate + Sulfatide galactocerebroside (homo sapiens)  (golgi apparatus)
   Genes: GAL3ST1

65. N-acetylgalactosaminidase, alpha-
   Alpha GalNAc globoside (homo sapiens) + H+ + UDP → Globoside (homo sapiens) + UDP-N-acetyl-D-galactosamine  (lysosome)
   Genes: NAGA

66. N-acetylgalactosaminidase, beta-
   Beta GalNAc globoside (homo sapiens) + H+ + UDP → Globoside (homo sapiens) + UDP-N-acetyl-D-galactosamine  (lysosome)

67. Serine C palmitoyltransferase, EC 2.3.1.50
   H+ + Palmitoyl-CoA (n-C16:0CoA) + L-Serine → 3 Dehydrosphinganine + CO2 + CoA  (cytosol)
   Genes: SPTLC2 and SPTLC1

68. 3 Dehydrosphinganine reductase, EC 1.1.1.102
   3 Dehydrosphinganine + H+ + NADPH → NADP+ + Sphinganine  (cytosol)
   Genes: KDSR

69. Dihydrosphingosine N-acyltransferase
   Rtotalcoa c + Sphinganine → CoA + Dihydroceramide (homo sapiens) + H+  (cytosol)

70. Dihydroceramide desaturase
   Dihydroceramide (homo sapiens) + NADP+ → Ceramide (homo sapiens) + H+ + NADPH  (cytosol)
   Genes: DEGS1 or DEGS1

71. Dihydroceramide desaturase
   Dihydroceramide (homo sapiens) + FAD → Ceramide (homo sapiens) + FADH2  (cytosol)
   Genes: DEGS1 or DEGS1

72. Sphingolipid long chain base kinase  sphinganine, EC 2.7.1.91
   ATP + Sphinganine → ADP + H+ + Sphinganine 1 phosphate  (cytosol)
   Genes: SPHK2

73. Sphingosine-1-phosphate lyase 1, EC 4.1.2.27
   Sphinganine 1 phosphate → Ethanolamine phosphate + Hexadecanal  (endoplasmic reticulum)
   Genes: SGPL1

74. Sphingosine-1-phosphate lyase
   H2O + Sphingosine 1-phosphate → Ethanolamine phosphate + H+ + Hexadecanoate (n-C16:0)  (endoplasmic reticulum)
   Genes: SGPL1

75. Sphingoid base phosphate phosphatase  sphinganine 1 phosphatase   endoplasmic reticulum, EC 3.1.3.4, 3.1.3.-
   H2O + Sphinganine 1 phosphate → Phosphate + Sphinganine  (endoplasmic reticulum)
   Genes: SGPP1

76. Sphingoid base-phosphate phosphatase (sphinganine 1-phosphatase), endoplasmic reticulum, EC 3.1.3.4
   H2O + Sphingosine 1-phosphate → Phosphate + Sphingosine cytosol  (endoplasmic reticulum)
   Genes: SGPP1

77. Sphingomyelin phosphodiesterase 3, neutral membrane (neutral sphingomyelinase II)
   H2O + Sphingomyelin (homo sapiens) → Choline phosphate + Ceramide (homo sapiens) + H+  (golgi apparatus)
   Genes: SMPD3 or SMPD3

78. Sphingomyelin phosphodiesterase 3, neutral membrane (neutral sphingomyelinase II)
   H2O + Sphingomyelin (homo sapiens) → Choline phosphate + Ceramide (homo sapiens) + H+  (lysosome)
   Genes: SMPD3 or SMPD3

79. Ceramide glucosyltransferase
   Ceramide (homo sapiens) + UDPglucose → Glucocerebroside (homo sapiens) + H+ + UDP  (endoplasmic reticulum)
   Genes: UGCG